One lipid class (a kind of Ganglioside), from SwissLipids.
SMILES: O[C@H]1[C@H](O[C@@H](O[C@@H]2[C@H]([C@H](O[C@@H]3[C@H](O)[C@H]([C@H](O[C@@H]4[C@H](O[C@@H](OC[C@@H]([C@@H](*)O)NC(=O)*)[C@@H]([C@H]4O)O)CO)O[C@@H]3CO)O)O[C@H](CO)[C@@H]2O)NC(C)=O)[C@@H]([C@H]1O[C@H]5O[C@@H]([C@@H]([C@@H]([C@H]5O)O[C@H]6[C@@H]([C@H]([C@@H](O)[C@H](O6)CO)O)NC(C)=O)O)CO)O[C@@H]7O[C@H]([C@H]([C@H]([C@@H]7O)O)O)C)CO

Together, these records describe N-acetyl-beta-D-galactosaminyl-(1->3)-alpha-D-galactosyl-(1->3)-[alpha-L-fucosyl-(1->2)]-beta-D-galactosyl-(1->3)-N-acetyl-beta-D-galactosaminyl-(1->4)-beta-D-galactosyl-(1->4)-beta-D-glucosyl-(11')-ceramide.